Target: PSMA7
Organism: Homo sapiens
Identifier: O14818
Protein name: Proteasome subunit alpha type-7

Regulation collected from pathway and interaction resources:
- ABL1 (Tyrosine-protein kinase ABL1) inhibits (majority of sources) or activates PSMA7 [PhosphoSite, SIGNOR, SPIKE, dbPTM, iPTMnet; PMID 16678104, 25620702, 20841568]
- ABL2 (Tyrosine-protein kinase ABL2) inhibits PSMA7 [PhosphoSite, SIGNOR, dbPTM, iPTMnet; PMID 16678104]
- PLK1 (Serine/threonine-protein kinase PLK1) acts on PSMA7 [HPRD, PhosphoPoint; PMID 11205743]
- RAB7A (Ras-related protein Rab-7a) activates PSMA7 [SIGNOR; PMID 14998988]
- Signalling regulators without a cited paper, each activates PSMA7: NEK6 [Wang]
- Signalling regulators without a cited paper, each inhibits PSMA7: SNCA [Wang]
- Small molecules without a cited paper, each acts on PSMA7: 11556711, 25183872, 387447 [CancerDrugsDB]
- Phosphorylation at Tyr106 by ABL1 [PhosphoSite, SIGNOR; PMID 25620702]
- Phosphorylation at Tyr153 by ABL2 [PhosphoSite, SIGNOR, dbPTM; PMID 16678104]; ABL1 [PhosphoSite, SIGNOR, dbPTM; PMID 16678104]
- Binding partners, no direction known: HIF1A [HPRD, SPIKE; PMID 11389899]; POMP [HINT, IntAct, Lit-BM-17, SPIKE, Wang; PMID 17948026, 33961781, 38600324, 17189198]; PRKN [DOMINO, HPRD, Lit-BM-17, SPIKE; PMID 15987638, 23503661]; PSMA1 [HINT, HPRD, IntAct, Lit-BM-17, Macrophage, SPIKE, Wang; PMID 14733938, 15225636, 17948026, 25599644, 27342858, 27428775, 27493187, 28541292, 29167449, 29568061, 29636472, 31283222, 31292253, 32134919, 33961781, 34045234, 34228444, 34548400, 34711951, 35271311, 35477760, 35858375, 38097652, 38600324, 12376572, 26186194, 9419215, 16713569]; PSMA2 [HINT, HPRD, IntAct, Lit-BM-17, Macrophage, SPIKE, Wang; PMID 12376572, 15225636, 17948026, 25599644, 27342858, 27428775, 27493187, 27791164, 28292943, 28541292, 29167449, 29636472, 30479383, 31283222, 31292253, 31473102, 32134919, 32783951, 33961781, 34045234, 34228444, 34548400, 34702852, 34711951, 35477760, 35858375, 38097652, 38600324, 21900206, 15887188, 19193609, 9419215, 17145710]; PSMA3 [HINT, HPRD, IntAct, Lit-BM-17, Macrophage, SPIKE, Wang; PMID 15225636, 17948026, 25599644, 33961781, 21900206, 21988832, 9311996, 9419215, 16713569]; PSMA4 [HINT, HPRD, HuRI, IntAct, Lit-BM-17, Macrophage, SPIKE, Wang; PMID 14733938, 15225636, 17948026, 25599644, 26133119, 27342858, 27428775, 27465334, 27493187, 27791164, 28292943, 28541292, 29167449, 29636472, 30479383, 31283222, 31292253, 31473102, 32134919, 32783951, 33961781, 34045234, 34228444, 34548400, 34702852, 34711951, 35264557, 35477760, 35858375, 38097652, 38600324, 32296183, 9311996, 9419215, 17145710]; PSMA5 [HINT, HPRD, IntAct, Macrophage, SPIKE, Wang; PMID 15225636, 17948026, 25599644, 26133119, 27342858, 27428775, 27493187, 27791164, 28292943, 28541292, 29167449, 29636472, 30479383, 31283222, 31292253, 31473102, 32134919, 32783951, 33961781, 34045234, 34228444, 34548400, 34702852, 34711951, 35264557, 35271311, 35477760, 35858375, 38097652, 38600324, 9419215]; PSMA6 [HINT, HPRD, IntAct, Lit-BM-17, Macrophage, SPIKE, Wang; PMID 14733938, 15225636, 17948026, 26657688, 28292943, 33961781, 35271311, 9419215, 17145710]; PSMA7 [HINT, HPRD, IntAct, Lit-BM-17; PMID 15225636, 17948026, 28292943]; PSMB1 [HINT, Lit-BM-17, Macrophage, Wang; PMID 17506986, 33961781, 35271311, 23725357, 9419215]; PSMB10 [Macrophage, Wang; PMID 9419215]; PSMB2 [HINT, Macrophage, Wang; PMID 17948026, 25599644, 26133119, 27342858, 27428775, 27493187, 27791164, 28292943, 28541292, 29167449, 29636472, 30479383, 31283222, 31292253, 31473102, 32134919, 32783951, 33961781, 34045234, 34228444, 34548400, 34702852, 34711951, 35264557, 35271311, 35477760, 35858375, 38097652, 38600324, 9419215]; PSMB3 [HINT, IntAct, Lit-BM-17, Macrophage, SPIKE, Wang; PMID 17948026, 33961781, 35271311, 9419215]; PSMB4 [HINT, Macrophage, Wang; PMID 17948026, 33961781, 35271311, 9419215]; PSMB5 [HINT, Macrophage, Wang; PMID 25599644, 26133119, 27342858, 27428775, 27493187, 27791164, 28292943, 28541292, 29636472, 30479383, 31292253, 31473102, 32134919, 32783951, 33961781, 34548400, 34702852, 34711951, 35264557, 35477760, 35858375, 38097652, 38600324, 9419215]; PSMB6 [HINT, Macrophage, Wang; PMID 17948026, 33961781, 35271311, 9419215]; PSMB7 [HINT, Macrophage, SPIKE, Wang; PMID 33961781, 35271311, 38600324, 9419215, 15987638]; PSMB8 [HINT, Macrophage, Wang; PMID 29167449, 31283222, 33961781, 34045234, 34228444, 9419215]; PSMB9 [HINT, Lit-BM-17, Macrophage, Wang; PMID 17506986, 17948026, 30833792, 33961781, 26186194, 9419215]; PSMC1 [HINT, HPRD, Macrophage, Wang; PMID 11361004, 27342858, 27428775, 27791164, 28292943, 28541292, 29636472, 30479383, 32783951, 35477760, 35858375, 15653075, 9620878, 9741626]; PSMC2 [HINT, Macrophage, Wang; PMID 27342858, 27428775, 27791164, 28292943, 28541292, 29636472, 30479383, 32783951, 35271311, 35477760, 35858375, 15653075, 9620878, 9741626]; PSMC3 [Macrophage, Wang; PMID 15653075, 9620878, 9741626]; PSMC4 [Macrophage, Wang; PMID 15653075, 9620878, 9741626]; PSMC5 [Macrophage, Wang; PMID 15653075, 9620878, 9741626]; PSMC6 [HINT, Macrophage, Wang; PMID 27342858, 35271311, 15653075, 9620878, 9741626]; PSMD1 [Macrophage, Wang; PMID 15653075, 9620878, 9741626]; PSMD11 [Macrophage, Wang; PMID 15653075, 9620878, 9741626]; PSMD13 [HINT, Macrophage, SPIKE, Wang; PMID 17353931, 35271311, 15653075, 9620878, 9741626]; PSMD2 [HINT, Macrophage, Wang; PMID 30479383, 35271311, 35477760, 15653075, 9620878, 9741626]
- Binding partners, no direction known: PSMD3 [Macrophage, Wang; PMID 15653075, 9620878, 9741626]; PSMD4 [HINT, Macrophage, SPIKE, Wang; PMID 16990800, 35271311, 15653075, 9620878, 9741626]; PSMD5 [Macrophage, Wang; PMID 15653075, 9620878, 9741626]; PSMD6 [Macrophage, Wang; PMID 15653075, 9620878, 9741626]; PSMD7 [Macrophage, Wang; PMID 15653075, 9620878, 9741626]; PSMD8 [Macrophage, Wang; PMID 15653075, 9620878, 9741626]; PSME1 [HINT, Macrophage, Wang; PMID 33961781, 35271311, 35858375, 15653075]; PSME2 [HINT, Macrophage, Wang; PMID 33961781, 35858375, 15653075]; PSME3 [HINT, Wang; PMID 33961781, 35271311]; PSME4 [HINT, Wang; PMID 31473102, 32134919, 33961781, 35271311, 35858375]; PSMF1 [HINT, IntAct, Wang; PMID 33961781, 35271311, 21988832]; TBXA2R [HINT, Lit-BM-17; PMID 17202780, 17499743]; UCHL5 [HINT, Wang; PMID 18922472, 19490896]; WASF1 [Cui2007, Wang]; WASF2 [Cui2007, Wang]; WASF3 [Cui2007, Wang]

Intercellular roles and location: intracellular